Automatic matches of the figure's words to Homo sapiens gene names (unchecked): PTEN, PDK1, TSC1

Caption: (Left panel) The blood-tumor-barrier associated with BCBMs has increased permeability mediated by desmin-positive pericytes and altered tight junctions. Although this allows trastuzumab to penetrate the brain parenchyma, inhibition of HER2 alone (Right panel, dashed arrow) is counteracted by brain-specific resistance mechanisms (see text for details). (Right panel) Brain-specific drug resistance mechanisms in BCBMs include loss of PTEN expression and activation of the PI3K-AKT-mTOR pathway as well as activation of parallel signaling pathways via neuregulin-HER3 axis. Drug inhibition of these targets (colored bar-headed line) shows promising efficacy in pre-clinical models.
Paper: Drug resistance in HER2-positive breast cancer brain metastases: blame the barrier or the brain?. Sheheryar Kabraji, et al. Clin Cancer Res. ;24(8):1795-1804. PMC5899637, F1
Pathway figure: Drug resistance in HER2-positive breast cancer brain metastases: blame the barrier or the brain?
